TMA7: innate immunity interactions
Curated in InnateDB. Organism: Homo sapiens.

- APP interacts with TMA7 (physical association). protein array, PMID 21832049